Candidate Homo sapiens genes, from OCR of the figure and alias matching: ERBB2, MTOR, RAC1

Caption: Signaling pathways leading to 3D invasion of ErbB2 transformed MCF10 cells over-expressing p130Cas. PI3K/Akt and Erk1/2 pathways are both activated during invasion triggered by ErbB2 transformation of p130Cas over-expressing mammary epithelial cells. ErbB2/p130Cas/Erk1/2 MAPK signalling pathway preferentially targets mTOR/p70S6K, whereas the ErbB2/p130Cas/PI3K/Akt cascade triggers Rac1 activation. Both signaling pathways are required for mammary epithelia invasion in 3D suggesting that they cooperate in the regulation of different processes that ultimately lead to cell invasion. The figure is modified from [].
Paper: The adaptor proteins p140CAP and p130CAS as molecular hubs in cell migration and invasion of cancer cells. Paola Di Stefano, et al. Am J Cancer Res. 2011;1(5):663-673. PMC3189826, Figure 7
Pathway figure: Signaling pathways leading to 3D invasion of ErbB2 transformed MCF10 cells over-expressing p130Cas
